Hyp(4-b1)Ara(2-b1)Ara[(2-a1)Gal](3-a1)Gal (cpd30129) in ModelSEED biochemistry

Formed in:
- UDP-galactose + Hyp(4-b1)Ara[(2-b1)Ara](3-a1)Gal <=> UDP + Hyp(4-b1)Ara(2-b1)Ara[(2-a1)Gal](3-a1)Gal (rxn35323)
- UDP-galactose + Hyp(4-b1)Ara(2-b1)Ara(2-a1)Gal <=> UDP + Hyp(4-b1)Ara(2-b1)Ara[(2-a1)Gal](3-a1)Gal (rxn35327)
Consumed in:
- UDP-L-arabinose + Hyp(4-b1)Ara(2-b1)Ara[(2-a1)Gal](3-a1)Gal <=> UDP + Hyp(4-b1)Ara[(2-b1)Ara(2-a1)Gal(2-b1)Ara](3-a1)Gal (rxn35335)
- UDP-L-arabinose + Hyp(4-b1)Ara(2-b1)Ara[(2-a1)Gal](3-a1)Gal <=> UDP + Hyp(4-b1)Ara[(2-b1)Ara(2-a1)Gal](3-a1)Gal(2-b1)Ara (rxn35338)
- S-Adenosyl-L-methionine + Hyp(4-b1)Ara(2-b1)Ara[(2-a1)Gal](3-a1)Gal <=> S-Adenosyl-homocysteine + H+ + Hyp(4-b1)Ara(2-b1)Ara[(2-a1)Gal](3-a1)MeGal (rxn35341)